HOXA2 (Homo sapiens): relations recorded in Comparative Toxicogenomics Database
Gene-to-gene relations here were derived automatically, often by joining two papers through a shared chemical. They need not mean that one gene acts on the other.

HOXA2 has its expression controlled by BMP4 [PMID 34480604]; EGF [PMID 34480604]; FGF1 [PMID 34480604]; FGF2 [PMID 34480604]; FGF9 [PMID 34480604]; HGF [PMID 34480604]; INHBA [PMID 34480604]; WNT3A [PMID 34480604].
HOXA2 is affected by 4,4'-sulfonyldiphenol [PMID 31601247]; Arsenic Trioxide [PMID 26705709]; CGP 52608 [PMID 28238834]; CHIR 99021 [PMID 34480604]; L-ascorbic acid [PMID 34480604]; XAV939 [PMID 34480604]; aflatoxin B1 [PMID 27153756]; all-trans-retinoic acid [PMID 17185360, 21934132]; arotinoid acid [PMID 34480604]; benzo[a]pyrene [PMID 27901495]; bis(2-ethylhexyl) phthalate [PMID 31163220]; bisphenol A [PMID 31601247]; cisplatin [PMID 27392435]; cortisol [PMID 34480604]; cytarabine [PMID 21198554]; fonofos [PMID 22847954]; mono(2-ethylhexyl) phthalate [PMID 36695872]; nickel atom [PMID 24768652, 25583101]; nickel sulfate [PMID 22714537]; parathion [PMID 22847954]; perfluorooctane-1-sulfonic acid [PMID 30738844]; silicon dioxide [PMID 25895662]; terbufos [PMID 22847954]; triclosan [PMID 30510588]; troglitazone [PMID 19140230].
HOXA2 is in a complex with RORA.